# Nuclear-initiated progesterone signaling pathway
KEGG network element N01362, Homo sapiens
Type: Reference

## Definition
P4 -> PGR => (CCND1,TNFSF11,WNT4,CXCL12)

## Steps
(1) P4 (Progesterone) activates PGR.
(2) PGR induces expression of (CCND1,TNFSF11,WNT4,CXCL12).

## Metabolites
- Progesterone (C00410)

## Genes
- PGR; progesterone receptor (GeneID 5241)
- CCND1; cyclin D1 (GeneID 595)
- TNFSF11; TNF superfamily member 11 (GeneID 8600)
- WNT4; Wnt family member 4 (GeneID 54361)
- CXCL12; C-X-C motif chemokine ligand 12 (GeneID 6387)

## Network maps
- Nuclear receptor signaling (cancer) (nt06227)

## References
- Grimm SL et al. Progesterone Receptor Signaling Mechanisms. J Mol Biol 428:3831-49 (2016) doi:10.1016/j.jmb.2016.06.020
- Cenciarini ME and Proietti CJ. Molecular mechanisms underlying progesterone receptor action in breast cancer: Insights into cell proliferation and stem cell regulation. Steroids 152:108503 (2019) doi:10.1016/j.steroids.2019.108503
- Obr AE and Edwards DP. The biology of progesterone receptor in the normal mammary gland and in breast cancer. Mol Cell Endocrinol 357:4-17 (2012) doi:10.1016/j.mce.2011.10.030
